# phenylacetyl-CoA:acceptor oxidoreductase 26-kDa subunit
KEGG ortholog K18363
Symbol: padD

Reactions catalysed:
- Phenylacetyl-CoA + H2O + 2 Quinone <=> Phenylglyoxylyl-CoA + 2 Hydroquinone (R07222)
- Phenylglyoxylyl-CoA + H2O <=> alpha-Oxo-benzeneacetic acid + CoA (R07294)

Pathways:
- Phenylalanine metabolism (map00360)
- Metabolic pathways (map01100)

References:
- Rhee SK and Fuchs G. Phenylacetyl-CoA:acceptor oxidoreductase, a membrane-bound molybdenum-iron-sulfur enzyme involved in anaerobic metabolism of phenylalanine in the denitrifying bacterium Thauera aromatica. Eur J Biochem 262:507-15 (1999) PMID:10336636
